Text mining of the figure suggests these Homo sapiens genes: NOD1, NOD2, JUN, NLRP1, IL1B
Text mining of the figure suggests these Mus musculus genes: Nod1, Nod2, Jun

Caption: NLRs are predominantly present in the cytosol of cells, including immune, epithelial, endothelial and neuronal cells. Both Nod1 and Nod2 respond to bacterial peptidoglycan, with Nod1 initiating NF-κB-dependent pro-inflammatory gene expression and Nod2 initiating AP1 inflammatory genes via extracellular signal-regulated kinase (ERK)/c-Jun N-terminal kinase (JNK)/p38. NLRP1 activates caspase1 signalling in response to toxins and NLRP3 activates caspase1 in response to lysosomal damage and reactive oxygen species. AP-1, activator protein 1; ASC, apoptosis-associated speck-like protein containing a CARD; IκBα, inhibitor of nuclear factor-κB α; ROS, reactive oxygen species.
Paper: Role of pattern recognition receptors and the microbiota in neurological disorders. Ciara E. Keogh, et al. J Physiol. ;599(5):1379-1389. PMC8221416, F2
Pathway figure: NLR signalling pathway
